SBML model, repository ICB-DCM/solverstudy: bungay1

Compartments: Cell (size 1) GO:0005623

Species
- APC_PS_VIIIa_l: initial 0; CHEBI:50967; PR:000013261; PR:000013269; PR:000007302
- APC_PS_Va_l: initial 0; CHEBI:50967; PR:000013261; PR:000013269; PR:000007300
- APC_PS_l: initial 0; CHEBI:50967; PR:000013261; PR:000013269
- APC_f: initial 0; BTO:0004383; PR:000013261
- APC_l: initial 0; CHEBI:50967; PR:000013261
- AT_XIa_l: initial 0; CHEBI:50967; PR:000003252; PR:000007295
- AT_f: initial 3400; BTO:0004383; PR:000003252
- II_f: initial 1400; BTO:0004383; PR:000007299
- II_l: initial 0; CHEBI:50967; PR:000007299
- IIa_AT_f: initial 0; BTO:0004383; PR:000007299; PR:000003252
- IIa_TM_PC_l: initial 0; CHEBI:50967; PR:000002105; PR:000007299; PR:000013261
- IIa_TM_l: initial 0; CHEBI:50967; PR:000002105; PR:000007299
- IIa_f: initial 0; BTO:0004383; PR:000007299
- IX_f: initial 90; BTO:0004383; PR:000007303
- IX_l: initial 0; CHEBI:50967; PR:000007303
- IXa_AT_f: initial 0; BTO:0004383; PR:000007303; PR:000003252
- IXa_VIIIa_X_l: initial 0; CHEBI:50967; PR:000007303; PR:000007302; PR:000007294
- IXa_VIIIa_l: initial 0; CHEBI:50967; PR:000007303; PR:000007302
- IXa_f: initial 0; BTO:0004383; PR:000007303
- IXa_l: initial 0; CHEBI:50967; PR:000007303
- LIPID: initial 170000; CHEBI:18059
- PC_f: initial 60; BTO:0004383; PR:000013261
- PC_l: initial 0; CHEBI:50967; PR:000013261
- PS_f: initial 300; BTO:0004383; PR:000013269
- PS_l: initial 0; CHEBI:50967; PR:000013269
- TFPI_Xa_TF_VIIa_l: initial 0; CHEBI:50967; PR:000016279; PR:000007294; PR:000001940; PR:000007301
- TFPI_Xa_l: initial 0; CHEBI:50967; PR:000016279; PR:000007294
- TFPI_f: initial 2.5; BTO:0004383; PR:000016279
- TF_VII_Xa_l: initial 0; CHEBI:50967; PR:000001940; PR:000007301; PR:000007294
- TF_VII_l: initial 0; CHEBI:50967; PR:000001940; PR:000007301
- TF_VIIa_IX_l: initial 0; CHEBI:50967; PR:000001940; PR:000007301; PR:000007303
- TF_VIIa_IXa_l: initial 0; CHEBI:50967; PR:000001940; PR:000007301; PR:000007303
- TF_VIIa_X_l: initial 0; CHEBI:50967; PR:000001940; PR:000007301; PR:000007294
- TF_VIIa_Xa_l: initial 0; CHEBI:50967; PR:000001940; PR:000007301; PR:000007294
- TF_VIIa_l: initial 0; CHEBI:50967; PR:000001940; PR:000007301
- TF_l: initial 0.005; CHEBI:50967; PR:000001940
- TM_l: initial 1; CHEBI:50967; PR:000002105
- VIII_IIa_l: initial 0; CHEBI:50967; PR:000007302; PR:000007299
- VIII_Xa_l: initial 0; CHEBI:50967; PR:000007302; PR:000007294
- VIII_f: initial 0.7; BTO:0004383; PR:000007302
- VIII_l: initial 0; CHEBI:50967; PR:000007302
- VIII_mIIa_l: initial 0; CHEBI:50967; PR:000007302; PR:000007299
- VIIIa_f: initial 0; BTO:0004383; PR:000007302
- VIIIa_l: initial 0; CHEBI:50967; PR:000007302
- VIIIai_f: initial 0; BTO:0004383; PR:000007302
- VIIIai_l: initial 0; CHEBI:50967; PR:000007302
- VII_Xa_l: initial 0; CHEBI:50967; PR:000007294; PR:000007301
- VII_f: initial 10; BTO:0004383; PR:000007301
- VII_l: initial 0; CHEBI:50967; PR:000007301
- VIIa_f: initial 0.1; BTO:0004383; PR:000007301
- VIIa_l: initial 0; CHEBI:50967; PR:000007301
- V_IIa_l: initial 0; CHEBI:50967; PR:000007300; PR:000007299
- V_Xa_l: initial 0; CHEBI:50967; PR:000007300; PR:000007294
- V_f: initial 20; BTO:0004383; PR:000007300
- V_l: initial 0; CHEBI:50967; PR:000007300
- V_mIIa_l: initial 0; CHEBI:50967; PR:000007300; PR:000007299
- Va_f: initial 0; BTO:0004383; PR:000007300
- Va_l: initial 0; CHEBI:50967; PR:000007300
- Vai_f: initial 0; BTO:0004383; PR:000007300
- Vai_l: initial 0; CHEBI:50967; PR:000007300
- XI_IIa_l: initial 0; CHEBI:50967; PR:000007295; PR:000007299
- XI_f: initial 30; BTO:0004383; PR:000007295
- XIa_IX_l: initial 0; CHEBI:50967; PR:000007295; PR:000007303
- XIa_l: initial 0; CHEBI:50967; PR:000007295
- X_f: initial 170; BTO:0004383; PR:000007294
- X_l: initial 0; CHEBI:50967; PR:000007294
- Xa_AT_f: initial 0; BTO:0004383; PR:000007294; PR:000003252
- Xa_Va_II_l: initial 0; CHEBI:50967; PR:000007294; PR:000007300; PR:000007299
- Xa_Va_l: initial 0; CHEBI:50967; PR:000007294; PR:000007300
- Xa_Va_mIIa_l: initial 0; CHEBI:50967; PR:000007294; PR:000007300; PR:000007299
- Xa_f: initial 0; BTO:0004383; PR:000007294
- Xa_l: initial 0; CHEBI:50967; PR:000007294
- alpha2M_IIa_l: initial 0; CHEBI:50967; PR:000024845; PR:000007299
- alpha2M_Xa_l: initial 0; CHEBI:50967; PR:000007294; PR:000024845
- alpha2M_l: initial 2600; CHEBI:50967; PR:000024845
- mIIa_AT_l: initial 0; CHEBI:50967; PR:000007299; PR:000003252
- mIIa_f: initial 0; BTO:0004383; PR:000007299
- mIIa_l: initial 0; CHEBI:50967; PR:000007299

Reactions
1. Factor II lipid binding: II_f + 100 LIPID => II_l
   rate = compartment * (konII * II_f * LIPID / nva - koffII * II_l)
   GO:0008289
2. Factor IXa lipid binding: IXa_f + 100 LIPID => IXa_l
   rate = compartment * (konIXa * IXa_f * LIPID / nva - koffIXa * IXa_l)
   GO:0008289
3. Factor X lipid binding: X_f + 100 LIPID => X_l
   rate = compartment * (konX * X_f * LIPID / nva - koffX * X_l)
   GO:0008289
4. Factor Xa lipid binding: Xa_f + 100 LIPID => Xa_l
   rate = konXa * Xa_f * LIPID / nva - koffXa * Xa_l
   GO:0008289
5. APC lipid binding: APC_f + 100 LIPID => APC_l
   rate = compartment * (konAPC * APC_f * LIPID / nva - koffAPC * APC_l)
   GO:0008289
6. PS lipid binding: PS_f + 100 LIPID => PS_l
   rate = compartment * (konPS * PS_f * LIPID / nva - koffPS * PS_l)
   GO:0008289
7. Factor VIIIai lipid binding: VIIIai_f + 100 LIPID => VIIIai_l
   rate = compartment * (konVIIIai * VIIIai_f * LIPID / nva - koffVIIIai * VIIIai_l)
   GO:0008289
8. Factor Vai lipid binding: Vai_f + 100 LIPID => Vai_l
   rate = compartment * (konVai * Vai_f * LIPID / nva - koffVai * Vai_l)
   GO:0008289
9. PC lipid binding: PC_f + 100 LIPID => PC_l
   rate = compartment * (konPC * PC_f * LIPID / nva - koffPC * PC_l)
   GO:0008289
10. Factor mIIa lipid binding: mIIa_f + 100 LIPID => mIIa_l
   rate = compartment * (konmIIa * mIIa_f * LIPID / nva - koffmIIa * mIIa_l)
   GO:0008289
11. Factor V lipid binding: V_f + 100 LIPID => V_l
   rate = compartment * (konV * V_f * LIPID / nva - koffV * V_l)
   GO:0008289
12. Factor Va lipid binding: Va_f + 100 LIPID => Va_l
   rate = compartment * (konVa * Va_f * LIPID / nva - koffVa * Va_l)
   GO:0008289
13. Factor VII lipid binding: VII_f + 100 LIPID => VII_l
   rate = compartment * (konVII * VII_f * LIPID / nva - koffVII * VII_l)
   GO:0008289
14. Factor VIIa lipid binding: VIIa_f + 100 LIPID => VIIa_l
   rate = compartment * (konVIIa * VIIa_f * LIPID / nva - koffVIIa * VIIa_l)
   GO:0008289
15. Factor VIII lipid binding: VIII_f + 100 LIPID => VIII_l
   rate = compartment * (konVIII * VIII_f * LIPID / nva - koffVIII * VIII_l)
   GO:0008289
16. Factor VIIIa lipid binding: VIIIa_f + 100 LIPID => VIIIa_l
   rate = compartment * (konVIIIa * VIIIa_f * LIPID / nva - koffVIIIa * VIIIa_l)
   GO:0008289
17. Factor IX lipid binding: IX_f + 100 LIPID => IX_l
   rate = compartment * (konIX * IX_f * LIPID / nva - koffIX * IX_l)
   GO:0008289
18. TF_VIIa binding: VIIa_l + TF_l => TF_VIIa_l
   rate = compartment * (k1 * TF_l * VIIa_l - k2 * TF_VIIa_l)
19. Xa_VIII binding: Xa_l + VIII_l => VIII_Xa_l
   rate = k24 * VIII_l * Xa_l - k25 * VIII_Xa_l
20. Factor VIII activation: VIII_Xa_l => Xa_l + VIIIa_l
   rate = compartment * k26 * VIII_Xa_l
21. R11: IIa_f + V_l => V_IIa_l
   rate = compartment * (k27 * V_l * IIa_f - k28 * V_IIa_l)
22. R11b: V_IIa_l => IIa_f + Va_l
   rate = compartment * k29 * V_IIa_l
23. R12: IIa_f + VIII_l => VIII_IIa_l
   rate = compartment * (k30 * VIII_l * IIa_f - k31 * VIII_IIa_l)
24. R12b: VIII_IIa_l => IIa_f + VIIIa_l
   rate = compartment * k32 * VIII_IIa_l
25. R13: II_l + Xa_Va_l => Xa_Va_II_l
   rate = compartment * (k33 * Xa_Va_l * II_l - k34 * Xa_Va_II_l)
26. R14: mIIa_l + Xa_Va_l => Xa_Va_mIIa_l
   rate = compartment * (k35 * Xa_Va_l * mIIa_l - k36 * Xa_Va_mIIa_l)
27. R15: Xa_Va_II_l => Xa_Va_mIIa_l
   rate = compartment * k37 * Xa_Va_II_l
28. R15b: Xa_Va_mIIa_l => IIa_f + Xa_Va_l + 100 LIPID
   rate = compartment * k38 * Xa_Va_mIIa_l
29. R16: Xa_l + VII_l => VII_Xa_l
   rate = compartment * (k39 * VII_l * Xa_l - k40 * VII_Xa_l)
30. R16b: VII_Xa_l => Xa_l + VIIa_l
   rate = compartment * k41 * VII_Xa_l
31. R17: IIa_f + XI_f => XI_IIa_l
   rate = compartment * (k42 * XI_f * IIa_f - k43 * XI_IIa_l)
32. R17b: XI_IIa_l => IIa_f + XIa_l
   rate = compartment * k44 * XI_IIa_l
33. R18: VIIIa_l + APC_PS_l => APC_PS_VIIIa_l
   rate = compartment * (k45 * APC_PS_l * VIIIa_l - k46 * APC_PS_VIIIa_l)
34. R18b: APC_PS_VIIIa_l => VIIIai_l + APC_PS_l
   rate = compartment * k47 * APC_PS_VIIIa_l
35. R19: Va_l + APC_PS_l => APC_PS_Va_l
   rate = compartment * (k48 * APC_PS_l * Va_l - k49 * APC_PS_Va_l)
36. R19b: APC_PS_Va_l => Vai_l + APC_PS_l
   rate = compartment * k50 * APC_PS_Va_l
37. TF_VII binding: VII_l + TF_l => TF_VII_l
   rate = compartment * (k3 * TF_l * VII_l - k4 * TF_VII_l)
38. R20: Xa_f + TFPI_f => TFPI_Xa_l
   rate = compartment * (k51 * TFPI_f * Xa_f - k52 * TFPI_Xa_l)
39. R21: TF_VIIa_l + TFPI_Xa_l => TFPI_Xa_TF_VIIa_l
   rate = compartment * (k53 * TFPI_Xa_l * TF_VIIa_l - k54 * TFPI_Xa_TF_VIIa_l)
40. R22: AT_f + IXa_f => IXa_AT_f
   rate = compartment * k55 * IXa_f * AT_f
41. R23: AT_f + Xa_f => Xa_AT_f
   rate = compartment * k56 * Xa_f * AT_f
42. R24: AT_f + IIa_f => IIa_AT_f
   rate = compartment * k57 * IIa_f * AT_f
43. R25: mIIa_l + V_l => V_mIIa_l
   rate = compartment * (k58 * V_l * mIIa_l - k59 * V_mIIa_l)
44. R25b: V_mIIa_l => mIIa_l + Va_l
   rate = compartment * k60 * V_mIIa_l
45. R26: mIIa_l + VIII_l => VIII_mIIa_l
   rate = compartment * (k61 * VIII_l * mIIa_l - k62 * VIII_mIIa_l)
46. R26b: VIII_mIIa_l => mIIa_l + VIIIa_l
   rate = compartment * k63 * VIII_mIIa_l
47. R27: TM_l + IIa_f => IIa_TM_l
   rate = compartment * (k64 * IIa_f * TM_l - k65 * IIa_TM_l)
48. R28: PC_l + IIa_TM_l => IIa_TM_PC_l
   rate = compartment * (k66 * IIa_TM_l * PC_l - k67 * IIa_TM_PC_l)
49. R28b: IIa_TM_PC_l => APC_l + IIa_TM_l
   rate = compartment * k68 * IIa_TM_PC_l
50. R29: AT_f + mIIa_f => mIIa_AT_l
   rate = compartment * k69 * mIIa_f * AT_f
51. IX_TF_VIIa binding: IX_l + TF_VIIa_l => TF_VIIa_IX_l
   rate = compartment * (k5 * TF_VIIa_l * IX_l - k6 * TF_VIIa_IX_l)
52. R30: PS_l + APC_l => APC_PS_l
   rate = compartment * (k70 * APC_l * PS_l - k71 * APC_PS_l)
53. R31: IX_l + XIa_l => XIa_IX_l
   rate = compartment * (k72 * XIa_l * IX_l - k73 * XIa_IX_l)
54. R31b: XIa_IX_l => IXa_l + XIa_l
   rate = compartment * k74 * XIa_IX_l
55. R32: AT_f + XIa_l => AT_XIa_l
   rate = compartment * k76 * AT_f * XIa_l
56. R33: alpha2M_l + IIa_f => alpha2M_IIa_l
   rate = compartment * k77 * alpha2M_l * IIa_f
57. R34: alpha2M_l + Xa_f => alpha2M_Xa_l
   rate = compartment * k78 * alpha2M_l * Xa_f
58. Factor IX activation: TF_VIIa_IX_l => TF_VIIa_l + IXa_l
   rate = compartment * k7 * TF_VIIa_IX_l
59. X_TF_VIIa complex formation: X_l + TF_VIIa_l => TF_VIIa_X_l
   rate = compartment * (k8 * TF_VIIa_l * X_l - k9 * TF_VIIa_X_l)
60. Factor X activation: TF_VIIa_X_l => TF_VIIa_Xa_l
   rate = compartment * k10 * TF_VIIa_X_l
61. Factor Xa release: TF_VIIa_Xa_l => Xa_l + TF_VIIa_l
   rate = compartment * k75 * TF_VIIa_Xa_l
62. Xa_TF_VII binding: Xa_l + TF_VII_l => TF_VII_Xa_l
   rate = compartment * (k11 * TF_VII_l * Xa_l - k12 * TF_VII_Xa_l)
63. TF_VII activation: TF_VII_Xa_l => Xa_l + TF_VIIa_l
   rate = compartment * k13 * TF_VII_Xa_l
64. VIIIa_IXa binding: VIIIa_l + IXa_l => IXa_VIIIa_l
   rate = compartment * (k14 * IXa_l * VIIIa_l - k15 * IXa_VIIIa_l)
65. Va_Xa binding: Va_l + Xa_l => Xa_Va_l
   rate = compartment * (k16 * Xa_l * Va_l - k17 * Xa_Va_l)
66. X_IXa_VIIIa complex formation: X_l + IXa_VIIIa_l => IXa_VIIIa_X_l
   rate = compartment * (k18 * IXa_VIIIa_l * X_l - k19 * IXa_VIIIa_X_l)
67. Factor X activation: IXa_VIIIa_X_l => Xa_l + IXa_VIIIa_l
   rate = compartment * k20 * IXa_VIIIa_X_l
68. V_Xa binding: Xa_l + V_l => V_Xa_l
   rate = compartment * (k21 * V_l * Xa_l - k22 * V_Xa_l)
69. Factor V activation: V_Xa_l => Xa_l + Va_l
   rate = compartment * k23 * V_Xa_l

Parameters
k1 = 0.5; k10 = 1.5; k11 = 0.05; k12 = 44.8; k13 = 15.2; k14 = 0.1; k15 = 0.2; k16 = 1; k17 = 1; k18 = 0.1; k19 = 10.7; k2 = 0.005
k20 = 8.3; k21 = 0.1; k22 = 1; k23 = 0.043; k24 = 0.1; k25 = 2.1; k26 = 0.023; k27 = 0.1; k28 = 6.94; k29 = 0.23; k3 = 0.005; k30 = 0.1
k31 = 13.8; k32 = 0.9; k33 = 0.1; k34 = 100; k35 = 0.1; k36 = 66; k37 = 13; k38 = 15; k39 = 0.05; k4 = 0.005; k40 = 44.8; k41 = 15.2
k42 = 0.1; k43 = 10; k44 = 1.43; k45 = 0.1; k46 = 1.6; k47 = 0.4; k48 = 0.1; k49 = 1.6; k5 = 0.01; k50 = 0.4; k51 = 0.016; k52 = 0.00033
k53 = 0.01; k54 = 0.0011; k55 = 4.9e-07; k56 = 2.3e-06; k57 = 6.83e-06; k58 = 0.1; k59 = 6.94; k6 = 2.09; k60 = 1.035; k61 = 0.1; k62 = 13.8; k63 = 0.9
k64 = 1; k65 = 0.5; k66 = 0.1; k67 = 6.4; k68 = 3.6; k69 = 6.83e-06; k7 = 0.34; k70 = 0.1; k71 = 0.5; k72 = 0.01; k73 = 1.417; k74 = 0.183
k75 = 1; k76 = 2.3e-06; k77 = 2.5e-06; k78 = 1.4e-06; k8 = 0.1; k9 = 32.5; koffAPC = 3.5; koffII = 1; koffIX = 0.115; koffIXa = 0.115; koffPC = 11.5; koffPS = 0.2
koffV = 0.145; koffVII = 0.66; koffVIII = 0.1; koffVIIIa = 0.335; koffVIIIai = 0.335; koffVIIa = 0.227; koffVa = 0.17; koffVai = 0.17; koffX = 1.9; koffXa = 3.3; koffmIIa = 0.475; konAPC = 0.05
konII = 0.0043; konIX = 0.05; konIXa = 0.05; konPC = 0.05; konPS = 0.05; konV = 0.05; konVII = 0.05; konVIII = 0.05; konVIIIa = 0.05; konVIIIai = 0.05; konVIIa = 0.05; konVa = 0.057
konVai = 0.057; konX = 0.01; konXa = 0.029; konmIIa = 0.05; nva = 100